Candidate Homo sapiens genes, from OCR of the figure and alias matching: TNF, IL33, CCL2, CCL4, CCL5, CXCL1, CXCL2, IL1B
Candidate Mus musculus genes, from OCR of the figure and alias matching: Tnf, Ccl2, Ccl4, Ccl5, Cxcl1, Cxcl2

Caption: Cross-talk between adipocytes, macrophages, and cancer cells modulating the tumor microenvironment. In the protumorigenic state, macrophages are attracted to the tumor site via chemokines, such as CCL-2, -4, and -5 produced by malignant cells, resident macrophages, and inflamed adipose tissue. Obese adipose tissue can favor tumor growth and development by producing anti- and proinflammatory mediators in a deregulated way. Proinflammatory cytokines, such as IL-6 and TNF-α, are secreted by adipose cells acting on the tumor modulating the Janus kinase/STAT pathway promoting cell proliferation and angiogenesis. Anti-inflammatory cytokines, such as IL-13, IL-10, and TGF-β are also produced by this tissue and maintain the tumor, regenerating tissues, and inhibiting the recruitment of immune anticancer cells. In addition, inflamed adipocytes produce leptin in large amounts, which act on epithelial cells leading to neovascularization, thus increasing tumor invasion. Degenerate adipose cells attract M1 macrophages that can form a crown-like structure around the inflamed adipose cell to eliminate them. This elimination can lead to FFA release that will nourish the tumor giving energetic support to the malignant cells. In addition, degenerate adipose cells release cfDNA that are recognized by macrophage TLR9 receptors, thus increasing the production of CCL2 in these cells, leading to increased recruitment of monocytes. Macrophages are attracted to the tumor microenvironment and polarized to the M2 alternative profile. Tumor cells produce IL-4, IL-10, and IL-6; adipose cells produce IL-13, IL-10, and TGF-β; and neutrophils IL-4 and TGF-β polarizing and maintaining the macrophages in the M2 configuration. More macrophages are attracted into the microenvironment via CCL2, and help to maintain the tumor by producing cytokines that act on tissue regeneration, such as TGF-β, IL-10, IL-4, and arginase-1, increasing the viability of the tumor cells, leading to invasion and metastasis. The M2 configuration regulates the recruitment of immune cells, inhibiting the recruitment of CD8+ T and NK cells via TGF-β in addition to maintaining Treg cells by IL-4 production along with production of IL-33 produced by adipocytes. Treg cells act by maintaining the M2 configuration producing IL-10 and TGF-β which also activated CD4+ T activation. CD4+ T cells assist in the inhibition of anticancer cells through IL-10 and TGF-β secretion inactivating NK cells and CD8+ T cells. Neutrophils are also found in the tumor microenvironment. Cancer cells produce CXCL2 in large numbers, recruiting neutrophils that help maintain the M2 profile by producing IL-4 and TGF-β, which also help the growth of tumor cells. Tumor-associated neutrophils are responsible for increasing the mutagenic level of cells by the production of reactive oxygen species (ROS), which cause damage to the DNA of cells, in addition to M2 macrophages, to produce VEGF, and increasing angiogenesis. Neutrophils in blood vessels may form structures such as NETs that help malignant cells stabilize in place and enter the metastatic phase. In the antitumorigenic state, normal adipose cells secrete leptin which, together with MHCII, have acted in the recruitment of CD8+ T cells. CD8+ T secrete large amounts of IFN-γ polarizing macrophages into the proinflammatory M1 profile and inhibit Treg cells. M1-like cells act on the secretion of cytokines that have the function of making the surroundings more and more inflamed and destroy tumor cells, such as IL-1β, IL-12, and TNF-α, and recruit more macrophages to the site via CCL2. Tumor cells, when destroyed, release DAMPs, which recruiting more macrophages and neutrophils into the site, which aid in inflammation secreting nitric oxide (NO) and causing severe damage to cells. Abbreviations: IFN-γ, interferon γ; IL, interleukin; MHCII, class II major histocompatibility complex; TNF-α, tumor necrosis factor α; TGF-β, transforming growth factor β; CCL2, 4 and 5, chemokine (C-C motif) ligand 2, 4, and 5; CXCL2, chemokine (C-X-C motif); VEGF, vascular endothelial growth factor; NK, natural killer; T-reg, regulatory T cell; CD8 and CD4, cluster of differentiation 8 and 4; cfDNA, cell-free DNA; FFA, free-fatty acid.
Paper: Adipocytes and Macrophages Interplay in the Orchestration of Tumor Microenvironment: New Implications in Cancer Progression. Luís Henrique Corrêa, et al. Front Immunol. 2017;8:1129. PMC5609576, F1
Pathway figure: Cross-talk between adipocytes, macrophages, and cancer cells modulating the tumor microenvironment
